Proposed mechanism elucidating the involvement of EBV in oral cancers encompasses the regulation of host cellular lncRNA LINC00944
EBV-Induced LINC00944: A Driver of Oral Cancer Progression and Influencer of Macrophage Differentiation. Sawarot Srisathaporn, et al. Cancers (Basel). 2025 Feb;17(3). PMC11815735, F9

The proposed mechanism elucidating the involvement of EBV in oral cancers encompasses the regulation of host cellular lncRNA LINC00944. EBV infection modulates the expression of host genes, including up-regulation of LINC00944, which is associated with TNF/NF-κB signaling pathway. The LINC00944 interacts with miRNAs targeting NFKB1 (hsa-miR-340-5p, hsa-miR-9-5p, and hsa-miR-338-3p) and RELA (hsa-miR-506-3p) in a competitive manner, inhibiting their regulation. This leads to elevated levels of NFKB1 and RELA, promoting the formation of the NF-kB/RELA complex, which translocates to the nucleus and increases transcription of downstream genes (TNF, IFN, IRF1, IRF5, IL-6, IL-1β, CCL3) associated with inflammation and cancer progression. These targets also activate STAT1, enhancing macrophage polarization toward the M1 subtype and further supporting cancer progression. Additionally, LINC00944 is secreted by cancer cells, influencing neighboring cells and immune cells within the TME, promoting macrophage polarization to M1, and contributing to the cancer-promoting microenvironment. In summary, EBV infection increases LINC00944, affecting TNF-α/NF-κB signaling via the lncRNA-miRNA-mRNA axis, driving cancer progression and immune cell regulation

Possible Homo sapiens genes, matched automatically to the figure's text: LINC00944, IRF1, IRF5, CCL3, STAT1, CD80, CXCL9, CXCL10
